Text mining of the figure suggests these Homo sapiens genes: EGFR, SUFU, SMO

Caption: The Hh pathway critical components which could be targeted by potential antibasal cell carcinoma drugs.Notes: The mechanism of action of each single drug is explained in the text. The question mark indicates a so far undetermined mechanism. The EGFR and PI3K pathways are also sketched, given their potential contribution to Hh pathway tumorigenic activity.Abbreviations: Ac, acetyl group; Ch, cholesterol; EGFR, epidermal growth factor receptor; ERK, extracellular signal-related kinase; GANT, Gli antagonist; Hdac, histone deacetylase; Hh, Hedgehog; HPI, Hedgehog pathway inhibitor; KCASH, KCTD (Potassium Channel Tetramerization Domain) containing cullin3 adaptor suppressor of hedgehog; MEK, mitogen-activated protein kinase kinase; P, palmitate; PI3K, phosphatidylinositol 3-kinase; PKB/akt, protein kinase B; Ptch, Patched; Quinaz, quinazolines; Robotk, robotnikinin; Smo, Smoothened; SuFu, suppressor of fused; TSA, trichostatin A; VitD3, Vitamine D3.
Paper: Hedgehog signaling pathway and its targets for treatment in basal cell carcinoma. Danilo Cucchi, et al. J Exp Pharmacol. 2012;4:173-185. PMC4863577, F1
Pathway figure: Hh pathway critical components which could be targeted by potential antibasal cell carcinoma drugs.Notes: The mechanism of action of each single drug is explained in the text
